Pathway figure: What Matters for C4 Transporters: Evolutionary Changes of Phosphoenolpyruvate Transporter for C4 Photosynthesis
Paper: What Matters for C4 Transporters: Evolutionary Changes of Phosphoenolpyruvate Transporter for C4 Photosynthesis. Ming-Ju Amy Lyu, et al. Front Plant Sci. 2020;11:935. PMC7338763, F1
Possible Homo sapiens genes, matched automatically to the figure's text: AN, CS, PEPC, GC, MAL

Caption: Schematic representation of phosphoenolpyruvate (PEP) related metabolic pathways in nicotinamide adenine dinucleotide phosphate malic enzyme (NADP-ME) type C4Flaveria species In MC, PEP is used as a substrate for PEPC catalyzed carboxylation (blue lines). It is also a substrate of the shikimate pathway (SP) in chloroplasts, which is expected to exist in both MC and BSC (purple lines); moreover, phosphoenolpyruvate transporter (PEP) is a substrate for the citrate pathway in mitochondria (red lines) and glycolysis in cytosol (black lines). PEP is also involved in nitrogen recycling from xylem (orange lines). (Abbreviations: MC, mesophyll cell; BSC, bundle sheath cell; SP, shikimate pathway; PCR, photosynthetic carbon reduction; GC, glycolysis cycle.)
